Organism: Escherichia coli K-12 MG1655
EC: 3.1.4.55
General function: organic phosphonate catabolic process
Specific function: Catalyzes the hydrolysis of the cyclic ribose-phosphate to form alpha-D-ribose 1,5-bisphosphate.

## Reactions
Water <=> Ribose 1,5-bisphosphate (R10205)

## Pathways
methylphosphonate degradation I (PW002065); Phosphonate and phosphinate metabolism (ec00440)

## Metabolites
alpha-D-Ribose 1,2-cyclic phosphate 5-phosphate; Hydrogen ion; Ribose 1,5-bisphosphate; Water

## Gene Ontology
Function: manganese ion binding; organic phosphonate catabolic process; phosphoric diester hydrolase activity

Protein: Phosphoribosyl 1,2-cyclic phosphodiesterase (phnP, b4092, UniProt P16692)